Relations of Homo sapiens KIF3A in Comparative Toxicogenomics Database, through Pathway Commons

KIF3A is affected by (-)-demecolcine [PMID 23649840]; Arsenic Trioxide [PMID 20458559]; CD437 [PMID 12958071]; N(alpha)-methyl-L-tryptophan [PMID 31054353]; acetylsalicylic acid [PMID 20922562]; aflatoxin M1 [PMID 30928695]; benzo[a]pyrene [PMID 27901495]; bisphenol A [PMID 28505145, 31601247]; crocidolite asbestos [PMID 29523930]; cyclosporin A [PMID 20106945]; hydrogen peroxide [PMID 18951874, 21179406]; mercury dichloride [PMID 27188386]; paracetamol [PMID 22230336]; polychlorobiphenyl [PMID 21334430]; quercetin [PMID 21632981]; sunitinib [PMID 31533062]; trichostatin A [PMID 24935251, 28542535]; urethane [PMID 28818685]; valproic acid [PMID 24935251, 29154799]; vorinostat [PMID 27188386].